MNXR151749: R group phosphotase 1

Reaction: diphosphate + Rtotalcoa c + AMP = ATP + CoA + Rtotal c
Not balanced or not checked.

The same reaction in each source database:
- BiGG R_group_phosphotase_1 (R group phosphotase 1): AMP C10H12N5O7P + Diphosphate + Rtotalcoa c = ATP C10H12N5O13P3 + Coenzyme A + Rtotal c
